enabled by ERD1 Scer
GO-CAM causal activity model. Organism: Saccharomyces cerevisiae S288C.

Activities:
1. activity of ERD1 [PMID 34821548]
   is causally upstream of or within step 2 (glycoprotein biosynthetic process) [PMID 34821548]
2. glycoprotein biosynthetic process
   occurs in: Golgi membrane [PMID 34821548]

Gene products: ERD1